A compound

Properties:
Formula: C9H11N3O
Exact mass: 177.0902
Mol weight: 177.20

Pathways:
Chemical carcinogenesis - receptor activation (map05207)

Networks:
ERK signaling (cancer) (nt06210)
PI3K signaling (cancer) (nt06214)
JAK-STAT signaling (cancer) (nt06219)
Cell cycle (cancer) (nt06230)

Name of this compound: N'-Nitrosonornicotine
KEGG compound C16452
Also called: NNN

Cross-references:
CAS: 16543-55-8
PubChem: 47205748
ChEBI: 80502
J-GLOBAL: J2.745F
